Relations of Homo sapiens LCN6 in Comparative Toxicogenomics Database, through Pathway Commons

LCN6 is affected by all-trans-retinoic acid [PMID 33167477]; benzo[a]pyrene [PMID 27901495]; paracetamol [PMID 26690555]; valproic acid [PMID 29154799].